tRNA (N6-dimethylallyladenosine):sulfur-donor,S-adenosyl-L-methionine C2-methylthiotransferase
KEGG reaction R10645

[Equation]
tRNA containing 6-isopentenyladenosine + Sulfur donor + 2 S-Adenosyl-L-methionine <=> 2-Methylthio-N6-dimethylallyladenine in tRNA + S-Adenosyl-L-homocysteine + L-Methionine + 5'-Deoxyadenosine

[Compounds]
* S-Adenosyl-L-methionine (C00019, C15H22N6O5S)
* S-Adenosyl-L-homocysteine (C00021, C14H20N6O5S)
* L-Methionine (C00073, C5H11NO2S)
* tRNA containing 6-isopentenyladenosine (C04432, C15H22N5O7P(C5H8O6PR)n(C5H8O6PR)n)
* 5'-Deoxyadenosine (C05198, C10H13N5O3)
* Sulfur donor (C17023)
* 2-Methylthio-N6-dimethylallyladenine in tRNA (C20753, C16H24N5O7PS(C5H8O6PR)n(C5H8O6PR)n)

[Substrate-product pairs]
* S-Adenosyl-L-methionine / S-Adenosyl-L-homocysteine (RC00003)
* S-Adenosyl-L-methionine / L-Methionine (RC00021)
* tRNA containing 6-isopentenyladenosine / 2-Methylthio-N6-dimethylallyladenine in tRNA (RC03221)

[Enzymes]
* tRNA-2-methylthio-N6-dimethylallyladenosine synthase (EC 2.8.4.3)

[Orthologs]
* tRNA-2-methylthio-N6-dimethylallyladenosine synthase (CDK5RAP1, miaB, K06168): human CDK5RAP1; Arabidopsis AT4G36390; E. coli miaB

[Cross-references]
* RHEA: 37070 37078
